2,3,4,4'5-pentachlorobiphenyl
Homo sapiens, Comparative Toxicogenomics Database, MeSH C035834

2,3,4,4'5-pentachlorobiphenyl results in increased expression of mRNA:
- CYP1A1 (PMID 21781905)

Interactions in context:
- 2,3,4,4'5-pentachlorobiphenyl promotes the reaction [AHR protein results in increased expression of CYP1A1 mRNA] (PMID 21781905)
- 2,3,4,4'5-pentachlorobiphenyl inhibits the reaction [Metribolone results in increased activity of AR protein] (PMID 18324785)

Effects on cell and tissue processes:
- 2,3,4,4'5-pentachlorobiphenyl results in decreased developmental growth (PMID 21851983)
- 2,3,4,4'5-pentachlorobiphenyl results in increased production of molecular mediator of immune response, in Blood (PMID 18995849)
